CMP-3-deoxy-D-manno-octulosonate biosynthesis in Bacteroides thetaiotaomicron (strain ATCC 29148 / DSM 2079 / JCM 5827 / CCUG 10774 / NCTC 10582 / VPI-5482 / E50)

Class: Nucleotide-sugar biosynthesis

Sub-pathway: CMP-3-deoxy-D-manno-octulosonate from 3-deoxy-D-manno-octulosonate and CTP
Step 1 of 1: 3-deoxy-manno-octulosonate cytidylyltransferase, gene kdsB (BT_0745), UniProt Q8A9S0, EC 2.7.7.38
  3-deoxy-alpha-D-manno-oct-2-ulosonate + CTP = CMP-3-deoxy-beta-D-manno-octulosonate + diphosphate [RHEA:23448]
  Location: Cytoplasm
  Evidence for the pathway: by sequence model
